MNXR120632: reaction in the MetaNetX namespace

Reaction: S-adenosyl-L-homocysteine + 3-hydroxy-4-methyl-D-kynurenine + H(+) = S-adenosyl-L-methionine + 3-hydroxy-D-kynurenine
Mass and charge balanced.
Compounds:
- S-adenosyl-L-homocysteine (MNXM1102167; chebi:57856), C14H20N6O5S, charge 0, SMILES NC1=NC=NC2=C1N=CN2[C@@H]1O[C@H](CSCC[C@H]([NH3+])C(=O)[O-])[C@@H](O)[C@H]1O
- 3-hydroxy-4-methyl-D-kynurenine (MNXM164229; chebi:141611), C11H14N2O4, charge 0, SMILES CC1=CC=C(C(=O)C[C@@H]([NH3+])C(=O)[O-])C(N)=C1O
- H(+) (MNXM1; mnx:PROTON), H, charge 1, SMILES [H+]
- S-adenosyl-L-methionine (MNXM1363767; chebi:59789), C15H23N6O5S, charge 1, SMILES C[S+](CC[C@H]([NH3+])C(=O)[O-])C[C@H]1O[C@@H](N2C=NC3=C2N=CN=C3N)[C@H](O)[C@@H]1O
- 3-hydroxy-D-kynurenine (MNXM164238; chebi:141610), C10H12N2O4, charge 0, SMILES NC1=C(O)C=CC=C1C(=O)C[C@@H]([NH3+])C(=O)[O-]
EC numbers: 2.1.1.M8

The same reaction in each source database:
- MetaCyc RXN-17068: S-adenosyl-L-methionine + 3-hydroxy-D-kynurenine => S-adenosyl-L-homocysteine + 3-hydroxy-4-methyl-D-kynurenine + H+
- Rhea 57344: 3-hydroxy-D-kynurenine + S-adenosyl-L-methionine = 3-hydroxy-4-methyl-D-kynurenine + S-adenosyl-L-homocysteine + H(+)
- ModelSEED rxn47929: S-Adenosyl-L-methionine + 3-hydroxy-D-kynurenine = S-Adenosyl-homocysteine + H+ + 3-hydroxy-4-methyl-D-kynurenine
